Curated chemical-gene interactions, Comparative Toxicogenomics Database
Organism: Rattus norvegicus

Interactions in context:
- [Methylcholanthrene results in increased expression of UGT1A1 protein] which results in increased glucuronidation of the compound (PMID 1435739)

Compound: 3,6-dihydroxychrysene (MeSH C090230)
